Pathway figure: Selected folate cycle enzymes
Paper: In Vivo Titration of Folate Pathway Enzymes. Deepika Nambiar, et al. Appl Environ Microbiol. 2018 Oct 1;84(19):e01139-18. PMC6146990, F2

Caption: Selected folate cycle enzymes. The folP gene encodes dihydropteroate synthase (DHPS); this protein forms 7,8-dihydropteroate from 6-hydroxymethyl-dihydropterin diphosphate and p-amino benzoate. The folC gene encodes folylpolyglutamate synthase, which adds l-glutamate to dihydropteroate to form 7,8-dihydrofolate (DHF). The folA gene encodes dihydrofolate reductase (DHFR), which catalyzes the NADPH-dependent reduction of DHF to 5,6,7,8-tetrahydrofolate (THF). The glyA gene encodes serine hydroxymethyl transferase (SHMT), which interconverts l-serine and glycine using THF and 5,10-methylene-THF and pyridoxal phosphate as a cofactor. The metF gene encodes methylene-tetrahydrofolate reductase (MTHFR), which reduces 5,10-methylene-THF to 5-methyl-THF using NADPH as a cofactor. The thyA gene encodes thymidylate synthase (TS); this enzyme catalyzes the reductive methylation of 2′-deoxyuridine-5′-monophosphate (dUMP) using 5,10-methylene-THF to produce thymidine-5′-monophosphate (dTMP) and DHF. The metH gene encodes methionine synthase, which forms methionine and THF from 5-methy-THF and homocysteine. The in vivo activities of the colored enzymes were examined by our osmotic stress approach.
